Progression and metastasis of small cell lung carcinoma: the role of the PI3K/Akt/mTOR pathway and metabolic alterations
Progression and metastasis of small cell lung carcinoma: the role of the PI3K/Akt/mTOR pathway and metabolic alterations. Ildiko Krencz, et al. Cancer Metastasis Rev. 2021;40(4):1141-1157. PMC8825381, F1

Interplay between signaling and metabolic pathways in small cell lung carcinoma. The PI3K/Akt/mTOR pathway is frequently affected in SCLC. The mTOR kinase forms the catalytic subunit of two distinct multiprotein complexes, mTORC1 and mTORC2. The mTOR complexes regulate metabolic processes: mTORC1 promotes protein and nucleotide synthesis, whereas lipid metabolism can be influenced by both mTORC1 and mTORC2 []. Besides the mTOR pathway, MYC alterations can also affect bioenergetic processes, such as glycolysis, nucleotide synthesis, and glutamine metabolism []. In contrast, metabolic changes can influence the activity of signaling pathways. mTORC1 is inhibited under energetic stress or hypoxia; additionally, its activity is regulated by the availability of certain amino acids, such as leucine and arginine []

Possible Homo sapiens genes, matched automatically to the figure's text: ASL, ASS1, LDHA, LDHB, PC, MYC, GLS, PTEN, ACLY
Possible Mus musculus genes, matched automatically to the figure's text: Asl, Ass1, Ldha, Ldhb, pc, Myc, Gls, Rictor, Pten, Acly
